Drug: Iodipamide (USP)
KEGG drug D01774
Also called: Adipiodone (JAN/INN)

## Properties
- Formula: C20H14I6N2O6
- Exact mass: 1139.5120
- Mol weight: 1139.76

## Efficacy
- Diagnostic aid (contrast medium)

## Classification
- Anatomical Therapeutic Chemical (ATC) classification > V VARIOUS > V08 CONTRAST MEDIA > V08A X-RAY CONTRAST MEDIA, IODINATED > V08AC Watersoluble, hepatotropic X-ray contrast media > V08AC04 Adipiodone

## Comment
- ATC code: V08AC04

## Cross-references
- CAS: 606-17-7
- PubChem: 7848837
- ChEBI: 31176
- PDB-CCD: IDB[PDBj]
- LigandBox: D01774
- J-GLOBAL: J7.001G
